Text mining of the figure suggests these Homo sapiens genes: TLR2, MYD88, IRAK1, SRC, IRAK4, SYK, CARD9, IRF3, IL2, IL10

Caption: The virion envelope gH bind simultaneously αvβ3-integrin and TLR2, and thus cross-links them. Signaling by the C-tail of the β3 subunit (green curved arrow) results in boosting of the TLR2-dependent pathway – MAL, MYD88 recruitment, IRAK1 and 4 phosphorylation, and NK-κB activation. Akt serves as a hub, downstream of αvβ3-integrin and TLR2, possibly through the prior activation of FAK and PI3K. Src, and, downstream, syk, card9, IRF3 are activated by αvβ3-integrin, independently of TLR2. The major cellular targets of this pathway are IFN-α, IFN-β, and a specific set of cytokines, including IL2 and IL10.
Paper: The Epithelial αvβ3-Integrin Boosts the MYD88-Dependent TLR2 Signaling in Response to Viral and Bacterial Components. Tatiana Gianni, et al. PLoS Pathog. 2014 Nov;10(11):e1004477. PMC4223072, Figure 11
Pathway figure: Epithelial AvB3-Integrin Boosts the MYD88-Dependent TLR2 Signaling in Response to Viral and Bacterial Components
